A pathway in Mus musculus.

Interactions:
- Leptin leads to Lepr
- Lepr leads to Prkaa1:Prkab1:Prkag1 complex
- Prkaa1:Prkab1:Prkag1 complex inhibits Acc1 (Acaca)
- Adiponectin (Adipoq) leads to Adipor1
- Adiponectin (Adipoq) leads to Adipor2
- Adipor1 leads to Prkaa1:Prkab1:Prkag1 complex
- Adipor2 leads to Prkaa1:Prkab1:Prkag1 complex
- Acetyl-CoA leads to Malonyl-CoA (catalysed by Acc1 (Acaca))
- Malonyl-CoA inhibits Cpt1 (Cpt1a) [mitochondrion]
- Fatty acid -- Fatty acid [mitochondrion] (catalysed by Cpt1 (Cpt1a) [mitochondrion])
- Fatty acid [mitochondrion] leads to beta-oxidation [mitochondrion]

Genes and proteins (10): Adipor1, Prkaa1, Prkab1, Lep, Adipor2, Acaca, Prkag1, Lepr, Cpt1a, Adipoq

Metabolites: Fatty acid (CHEBI:35366), Acetyl-CoA (CHEBI:15351), Malonyl-CoA (CHEBI:15531)

This is the pathway: Leptin and adiponectin
Mus musculus pathway, WikiPathways WP683
Classified as: leptin system pathway; glucose metabolism disease; adiponectin signaling pathway

Proposed mechanism by which leptin and adiponectin stimulate fatty acid oxidation. Adapted from Fig. 1 in Dyck et al..

Diagram labels: Mitochondrion
References:
- Dyck DJ et al. (2006) The role of adipokines as regulators of skeletal muscle fatty acid metabolism and insulin sensitivity. Acta Physiol (Oxf). PMID 16497175